Reaction: 3-O-methylgallate:tetrahydrofolate O-methyltransferase
KEGG reaction R09271

Equation
3-O-Methylgallate + Tetrahydrofolate <=> Gallate + 5-Methyltetrahydrofolate

Compounds
Tetrahydrofolate (C00101, C19H23N7O6)
5-Methyltetrahydrofolate (C00440, C20H25N7O6)
Gallate (C01424, C7H6O5)
3-O-Methylgallate (C05616, C8H8O5)

Substrate-product pairs
Tetrahydrofolate / 5-Methyltetrahydrofolate (RC00113)
Gallate / 3-O-Methylgallate (RC00392)

Pathways
Aminobenzoate degradation (map00627)
Microbial metabolism in diverse environments (map01120)

Enzymes
vanillate/3-O-methylgallate O-demethylase (EC 2.1.1.341)

Orthologs
vanillate/3-O-methylgallate O-demethylase (ligM, K15066)

Cross-references
RHEA: 52283
